MNXR190196: Chitobiose exchange

Reaction: N,N'-diacetylchitobiose [side 1] = N,N'-diacetylchitobiose [side 2]
Mass and charge balanced. Transport between compartments.
Compounds:
- N,N'-diacetylchitobiose (MNXM1106005; chebi:28681), C16H28N2O11, charge 0, SMILES CC(=O)N[C@H]1[C@H](O[C@H]2[C@H](O)[C@@H](NC(C)=O)C(O)O[C@@H]2CO)O[C@H](CO)[C@@H](O)[C@@H]1O

The same reaction in each source database:
- BiGG EX_HC00822_e (Chitobiose exchange): Chitobiose [model boundary] = Chitobiose [extracellular]
- BiGG r1375 (Transport reaction): Chitobiose [lysosome] = Chitobiose [extracellular]
- MetaCyc TRANS-RXN0-445: N,N'-diacetylchitobiose [outside] => N,N'-diacetylchitobiose [inside]
- Rhea 35051: N,N'-diacetylchitobiose(out) = N,N'-diacetylchitobiose(in)
- ModelSEED rxn29180 (TRANS-RXN0-445.ce): Chitobiose [outside] = Chitobiose [inside]
- VMH r1375: Chitobiose [extracellular] => Chitobiose [lysosome]
